Irinotecan
organism not stated, Comparative Toxicogenomics Database, MeSH D000077146

Irinotecan results in increased expression of:
- BIRC2, BIRC3 (PMID 15161687)

Irinotecan results in decreased activity of protein:
- EGFR (PMID 15723263)
- TOP1 (PMID 15292932)

Irinotecan metabolite results in decreased activity of protein:
- EGFR (PMID 15723263)

Interactions in context:
- ABCB1 protein results in increased export of Irinotecan (PMID 16271446)
- ABCC2 protein results in increased export of Irinotecan (PMID 16271446)
- ABCC2 protein results in increased secretion of Irinotecan (PMID 18981587)
- ABCC2 protein results in increased secretion of Irinotecan metabolite (PMID 18981587)
- ABCG2 protein results in increased export of Irinotecan (PMID 16271446)
- [Irinotecan co-treated with SPARC protein] results in increased expression of CDKN2A mRNA (PMID 20164124)
- [Irinotecan co-treated with SPARC protein] results in increased expression of CDKN2A protein (PMID 20164124)
- CES2 protein results in increased chemical synthesis of Irinotecan (PMID 16271446)
- CES2 protein results in increased metabolism of Irinotecan (PMID 16271446)
- CYP3A4 protein results in increased metabolism of Irinotecan (PMID 16271446)
- CYP3A5 protein results in increased metabolism of Irinotecan (PMID 16271446)
- [Irinotecan co-treated with Lipopolysaccharides] results in increased phosphorylation of RELA protein (PMID 26431797)
- [Irinotecan co-treated with Lipopolysaccharides] results in increased phosphorylation of STAT1 protein (PMID 26431797)
- UGT1A1 protein results in increased glucuronidation of Irinotecan metabolite (PMID 24191041)

Effects on cell and tissue processes:
- [Irinotecan co-treated with SPARC protein] results in increased cellular senescence, in Colon (PMID 20164124)
- [Irinotecan co-treated with Lipopolysaccharides] results in increased positive regulation of JNK cascade, in Macrophages (PMID 26431797)
